Signaling by Retinoic Acid
Organism: Homo sapiens
Source: CellPhoneDB v5

Ligand -> receptor pairs (+ joins subunits):
1. atRetinoicAcid (made or released through ALDH1A1) -> RORB (ligand-receptor)
2. atRetinoicAcid (made or released through ALDH1A1) -> RARA+CRABP2 (ligand-receptor)
3. atRetinoicAcid (made or released through ALDH1A1) -> RARA+RXRA+CRABP2 (ligand-receptor)
4. atRetinoicAcid (made or released through ALDH1A1) -> RARB+CRABP2 (ligand-receptor)
5. atRetinoicAcid (made or released through ALDH1A1) -> RARB+RXRB+CRABP2 (ligand-receptor)
6. atRetinoicAcid (made or released through ALDH1A1) -> RARG+CRABP2 (ligand-receptor)
7. atRetinoicAcid (made or released through ALDH1A1) -> RARG+RXRG+CRABP2 (ligand-receptor)
8. atRetinoicAcid (made or released through ALDH1A1) -> RXRA+CRABP2 (ligand-receptor)
9. atRetinoicAcid (made or released through ALDH1A1) -> RXRB+CRABP2 (ligand-receptor)
10. atRetinoicAcid (made or released through ALDH1A1) -> RXRG+CRABP2 (ligand-receptor)
11. atRetinoicAcid (made or released through ALDH1A2) -> RORB (ligand-receptor)
12. atRetinoicAcid (made or released through ALDH1A2) -> RARA+CRABP2 (ligand-receptor)
13. atRetinoicAcid (made or released through ALDH1A2) -> RARA+RXRA+CRABP2 (ligand-receptor)
14. atRetinoicAcid (made or released through ALDH1A2) -> RARB+CRABP2 (ligand-receptor)
15. atRetinoicAcid (made or released through ALDH1A2) -> RARB+RXRB+CRABP2 (ligand-receptor)
16. atRetinoicAcid (made or released through ALDH1A2) -> RARG+CRABP2 (ligand-receptor)
17. atRetinoicAcid (made or released through ALDH1A2) -> RARG+RXRG+CRABP2 (ligand-receptor)
18. atRetinoicAcid (made or released through ALDH1A2) -> RXRA+CRABP2 (ligand-receptor)
19. atRetinoicAcid (made or released through ALDH1A2) -> RXRB+CRABP2 (ligand-receptor)
20. atRetinoicAcid (made or released through ALDH1A2) -> RXRG+CRABP2 (ligand-receptor)
21. atRetinoicAcid (made or released through ALDH1A3) -> RORB (ligand-receptor)
22. atRetinoicAcid (made or released through ALDH1A3) -> RARA+CRABP2 (ligand-receptor)
23. atRetinoicAcid (made or released through ALDH1A3) -> RARA+RXRA+CRABP2 (ligand-receptor)
24. atRetinoicAcid (made or released through ALDH1A3) -> RARB+CRABP2 (ligand-receptor)
25. atRetinoicAcid (made or released through ALDH1A3) -> RARB+RXRB+CRABP2 (ligand-receptor)
26. atRetinoicAcid (made or released through ALDH1A3) -> RARG+CRABP2 (ligand-receptor)
27. atRetinoicAcid (made or released through ALDH1A3) -> RARG+RXRG+CRABP2 (ligand-receptor)
28. atRetinoicAcid (made or released through ALDH1A3) -> RXRA+CRABP2 (ligand-receptor)
29. atRetinoicAcid (made or released through ALDH1A3) -> RXRB+CRABP2 (ligand-receptor)
30. atRetinoicAcid (made or released through ALDH1A3) -> RXRG+CRABP2 (ligand-receptor)

Ligand-side genes: ALDH1A1 (Aldehyde dehydrogenase 1A1); ALDH1A2 (Retinal dehydrogenase 2); ALDH1A3 (Retinaldehyde dehydrogenase 3)
Receptor genes: CRABP2 (Cellular retinoic acid-binding protein 2); RARA (Retinoic acid receptor alpha); RARB (Retinoic acid receptor beta); RARG (Retinoic acid receptor gamma); RORB (Nuclear receptor ROR-beta); RXRA (Retinoic acid receptor RXR-alpha); RXRB (Retinoic acid receptor RXR-beta); RXRG (Retinoic acid receptor RXR-gamma)